ribonuclease T2 (EC 4.6.1.19): catalytic mechanism

This represents a new class of ribonucleases having only very little sequence identity to existing classes. It is known to be base non-specific.
Reference protein: Ribonuclease Rh,  (P08056) of Rhizopus niveus
Reaction: guanylyl-(3'->5')-cytidine(1-) (CHEBI:134204) + water (CHEBI:15377) + hydron (CHEBI:15378) => cytidine (CHEBI:17562) + guanosine 3'-monophosphate (CHEBI:28072)

Mechanism proposal 1 (rating 2 of 3): In the first step, one histidine acts as an acid (His46) with the other acting as a base (His109), generating a 2′–3′ cyclic phosphate intermediate. These histidines reverse roles in acid-base catalysis in the second step (hydrolysis) to produce oligo- or mononucleotides with a terminal 3′-phosphate.
Step 1. 
References: The crystal structure of ribonuclease Rh from Rhizopus niveus at 2.0 Å resolution (PMID:8551522); Structure and activity of the only human RNase T2 (PMID:22735700); Nonspecific base recognition mediated by water bridges and hydrophobic stacking in ribonuclease I fromEscherichia coli (PMID:18305191); Electrostatic role of aromatic ring stacking in the pH-sensitive modulation of a chymotrypsin-type serine protease, Achromobacter protease I. (PMID:12180992)

Catalytic residues:
- Lys124 (Lys108 in PDB 1bol chain A, CATH 3.90.730.10): electrostatic stabiliser
- Trp65 (Trp49 in PDB 1bol chain A, CATH 3.90.730.10): electrostatic stabiliser, modifies pKa, steric role
- His62 (His46 in PDB 1bol chain A, CATH 3.90.730.10): proton shuttle (general acid/base)
- Glu121 (Glu105 in PDB 1bol chain A, CATH 3.90.730.10): modifies pKa
- His125 (His109 in PDB 1bol chain A, CATH 3.90.730.10): proton shuttle (general acid/base)
- Tyr73 (Tyr57 in PDB 1bol chain A, CATH 3.90.730.10): electrostatic stabiliser
